# slyA regulon

Organism: Escherichia coli str. K-12 substr. MG1655
Source: Abasy Atlas

Activated targets (35):
- hlyE (b1182), hemolysin E: strong evidence
- rmf (b0953), ribosome modulation factor: strong evidence
- pagP (b0622), PagP monomer: weak evidence
- cas1 (b2755), multifunctional nuclease: strong evidence
- cas2 (b2754), predicted endoribonuclease: strong evidence
- casE (b2756), crRNA endonuclease: strong evidence
- casD (b2757), Cascade subunit D: strong evidence
- casA (b2760), Cascade subunit A: strong evidence
- casC (b2758), Cascade subunit C: strong evidence
- casB (b2759), Cascade subunit B: strong evidence
- rsd (b3995), regulator of σ70 (σD), stationary phase protein: strong evidence
- leuO (b0076), LeuO DNA-binding transcriptional dual regulator: strong evidence
- paaB (b1389), ring 1,2-phenylacetyl-CoA epoxidase subunit: strong evidence
- paaC (b1390), ring 1,2-phenylacetyl-CoA epoxidase, structural subunit: strong evidence
- paaA (b1388), ring 1,2-phenylacetyl-CoA epoxidase, monooxygenase subunit: strong evidence
- paaF (b1393), predicted 2,3-dehydroadipyl-CoA hydratase: strong evidence
- paaG (b1394), predicted ring 1,2-epoxyphenylacetyl-CoA isomerase (oxepin-CoA forming): strong evidence
- paaD (b1391), phenylacetate degradation protein: strong evidence
- paaE (b1392), ring 1,2-phenylacetyl-CoA epoxidase, reductase subunit: strong evidence
- paaJ (b1397), β-ketoadipyl-CoA thiolase: strong evidence
- paaK (b1398), phenylacetate-CoA ligase: strong evidence
- paaH (b1395), 3-hydroxyadipyl-CoA dehydrogenase (NAD+): strong evidence
- paaI (b1396), phenylacetyl-CoA thioesterase: strong evidence
- gspC (b3324), putative protein secretion protein for export: strong evidence
- gspF (b3327), putative protein secretion protein for export: strong evidence
- gspG (b3328), putative protein secretion protein for export: strong evidence
- gspD (b3325), putative protein secretion protein for export: strong evidence
- gspE (b3326), putative protein secretion protein for export: strong evidence
- gspJ (b3331), putative protein secretion protein for export: strong evidence
- gspK (b3332), putative protein secretion protein for export: strong evidence
- gspH (b3329), putative protein secretion protein for export: strong evidence
- gspI (b3330), putative protein secretion protein for export: strong evidence
- gspO (b3335), leader peptidase, integral membrane protein: strong evidence
- gspL (b3333), putative protein secretion protein for export: strong evidence
- gspM (b3334), putative protein secretion protein: strong evidence

Repressed targets (2):
- fecR (b4292), regulator for fec operon, periplasmic: strong evidence
- fecI (b4293), RNA polymerase, sigma 19 factor: strong evidence

Regulator gene: b1642, DNA-binding transcriptional dual regulator SlyA
